sucrose degradation II (sucrose synthase) (MetaCyc pathway)

10 reactions in ModelSEED biochemistry, ordered through shared intermediates.

1. UTP + H+ + Glucose-1-phosphate <=> PPi + UDP-glucose
  UTP:alpha-D-glucose-1-phosphate uridylyltransferase, rxn00213; EC 2.7.7.9; dG'0 0.7 +/- 0.4 kcal/mol (openTECR)
2. Glucose-1-phosphate <=> D-glucose-6-phosphate
  alpha-D-Glucose 1-phosphate 1,6-phosphomutase, rxn00704; EC 5.4.2.2, 5.4.2.5; dG'0 -1.7 +/- 0.6 kcal/mol (openTECR)
3. D-glucose-6-phosphate <=> beta-D-Fructose 6-phosphate
  Glucose 6 Phosphate Isomerase, rxn33838; EC 5.3.1.9; dG'0 0.7 +/- 0.3 kcal/mol (openTECR)
4. ATP + beta-D-Fructose <=> ADP + H+ + beta-D-Fructose 6-phosphate
  ATP:D-fructose 6-phosphotransferase, rxn15435; EC 2.7.1.1, 2.7.1.4; dG'0 -3.8 +/- 1.5 kcal/mol (dGPredictor)
5. beta-D-Glucose 6-phosphate <=> beta-D-Fructose 6-phosphate
  glucose-6-phosphate isomerase, rxn20522; EC 5.3.1.9; dG'0 0.7 +/- 0.3 kcal/mol (openTECR)
6. beta-D-Glucose 6-phosphate <=> D-fructose-6-phosphate
  beta-D-Glucose 6-phosphate ketol-isomerase, rxn02380; EC 5.3.1.9; dG'0 0.7 +/- 0.3 kcal/mol (openTECR)
7. UTP + H+ + Glucose-1-phosphate <=> PPi + UDP-GLUCOSE
  UDPG pyrophosphorylase, rxn19777; EC 2.7.7.9; dG'0 0.7 +/- 0.4 kcal/mol (openTECR)
8. UDP-GLUCOSE + beta-D-Fructose <=> UDP + H+ + Sucrose
  UDP-glucose-fructose glucosyltransferase, rxn27256; EC 2.4.1.13; dG'0 -1.0 +/- 1.1 kcal/mol (openTECR)
9. UDP-glucose + beta-D-Fructose <=> UDP + H+ + Sucrose
  sucrose-UDP glucosyltransferase, rxn37266; EC 2.4.1.13; dG'0 -1.0 +/- 1.1 kcal/mol (openTECR)
10. Glucose-1-phosphate <=> alpha-D-Glucose 6-phosphate
  phosphoglucose mutase, rxn20583; EC 5.4.2.2; dG'0 -1.7 +/- 0.6 kcal/mol (openTECR)

Classes: Sucrose Degradation; Sugar Degradation; Carbohydrate Degradation; Degradation/Utilization/Assimilation

Contained in: superpathway of anaerobic sucrose degradation

Contains: D-sorbitol biosynthesis I; UDP-α-D-glucose biosynthesis I